Possible Homo sapiens genes, matched automatically to the figure's text: LMO2, DGKB, DGUOK, DGKE, DGKA, DGKD, DGKG, DGKH, DGKQ, DGKZ, DGKI, DGKK, PIKFYVE, SERPINA4, INPP5A, INPP5B, ACTA1, ACTA2, ACTB, ACTC1, ACTG1, ACTG2

Caption: Model for the integration of PLC-mediated phosphoinositide lipid signaling in the regulation of the TTG2-dependent epidermal cell fate pathways. Green boxes indicate the TTG2 transcription factor and the co-regulated epidermal traits. In between is the PLC lipid signaling pathway with blue boxes indicating the cellular functions influenced by the various branches and signaling metabolites of the pathway. The regulation of such cellular functions are likely important for the development of trichomes and cells of the seed coat. PLC lipid signaling is therefore a possible mechanism for the regulation of cellular functions by which TTG2 controls epidermal development. The genetic interactions between TTG2 and AtPLC1 observed in this study suggests such a mechanism. This model provides a framework for further exploring the possible roles phosphoinositide lipid signaling in the TTG2-dependent epidermal cell fate pathways
Paper: Genetic interaction between TTG2 and AtPLC1 reveals a role for phosphoinositide signaling in a co-regulated suite of Arabidopsis epidermal pathways. Aleah Goldberg, et al. Sci Rep. 2024;14(NA). PMC11056374, F8
Pathway figure: The integration of PLC-mediated phosphoinositide lipid signaling in the regulation of the TTG2-dependent epidermal cell fate pathways
